Receptor: CCR9
Organism: Homo sapiens
Protein name: C-C chemokine receptor type 9

Ligands in cell-cell communication lists:
CCL25 (C-C motif chemokine 25): listed by Baccin 2019 (via LIANA), CellCall (via LIANA), CellChatDB (via LIANA), CellChatDB v2, CellPhoneDB (via LIANA), CellPhoneDB v5, CellTalkDB, Cellinker (via LIANA), ConnectomeDB2025, EMBRACE (via LIANA), Guide to Pharmacology (via LIANA), HPMR (via LIANA), ICELLNET (via LIANA), ICELLNET v2, Kirouac 2010 (via LIANA), LIANA consensus, LRdb, NicheNet v1, NicheNet v2, OmniPath ligrecextra, Pavlicev 2017, Qiao 2014, Ramilowski 2015, connectomeDB2020, iTALK; CCL signalling; secreted signaling; KEGG: hsa04060; Signaling by Chemokines; ligand-receptor; Chemokine: CC; secreted ligand; literature supported; stimulation; cytokine; PMID 24218476, 22633458, 10699158, 11159507, 10229797, 10498628
CCL13 (C-C motif chemokine 13): listed by Baccin 2019 (via LIANA), CellCall (via LIANA), CellTalkDB, LIANA consensus, LRdb, OmniPath ligrecextra, Ramilowski 2015, iTALK; putative; stimulation; cytokine; PMID 32196115
TNFSF15 (Tumor necrosis factor ligand superfamily member 15): listed by Kirouac 2010 (via LIANA), OmniPath ligrecextra
(-)-Morphine: listed by MetaLinksDB; metabolite binding; score 382
2-Arachidonyl Glycerol ether: listed by MetaLinksDB; metabolite binding; score 205
AGT (Angiotensinogen): listed by NicheNet v1; predicted
ANXA1 (Annexin A1): listed by NicheNet v1; predicted
APLN (Apelin): listed by NicheNet v1; predicted
APP (Amyloid-beta precursor protein): listed by NicheNet v1; predicted
Acetaldehyde: listed by MetaLinksDB; metabolite binding; score 322
Acetylcholine: listed by MetaLinksDB; metabolite activation; score 921
Adenosine: listed by MetaLinksDB; metabolite binding; score 921
Alfentanil: listed by MetaLinksDB; metabolite binding; score 273
Amitriptyline: listed by MetaLinksDB; metabolite binding; score 286
Amoxapine: listed by MetaLinksDB; metabolite binding; score 214
Amphetamine: listed by MetaLinksDB; metabolite binding; score 275
Anandamide: listed by MetaLinksDB; metabolite binding; score 211
C3 (Complement C3): listed by NicheNet v1; predicted
C5 (Complement C5): listed by NicheNet v1; predicted
CCL19 (C-C motif chemokine 19): listed by NicheNet v1; predicted
CCL20 (C-C motif chemokine 20): listed by NicheNet v1; predicted
CCL21 (C-C motif chemokine 21): listed by NicheNet v1; predicted
CCL25 (TECK): listed by Kirouac 2010
CCL27 (C-C motif chemokine 27): listed by NicheNet v1; predicted
CCL28 (C-C motif chemokine 28): listed by NicheNet v1; predicted
CCL5 (C-C motif chemokine 5): listed by NicheNet v1; predicted
CORT (Cortistatin): listed by NicheNet v1; predicted
CXCL10 (C-X-C motif chemokine 10): listed by NicheNet v1; predicted
CXCL11 (C-X-C motif chemokine 11): listed by NicheNet v1; predicted
CXCL12 (Stromal cell-derived factor 1): listed by NicheNet v1; predicted
CXCL13 (C-X-C motif chemokine 13): listed by NicheNet v1; predicted
CXCL16 (C-X-C motif chemokine 16): listed by NicheNet v1; predicted
CXCL2 (C-X-C motif chemokine 2): listed by NicheNet v1; predicted
CXCL3 (C-X-C motif chemokine 3): listed by NicheNet v1; predicted
CXCL5 (C-X-C motif chemokine 5): listed by NicheNet v1; predicted
CXCL6 (C-X-C motif chemokine 6): listed by NicheNet v1; predicted
CXCL9 (C-X-C motif chemokine 9): listed by NicheNet v1; predicted
Carvedilol: listed by MetaLinksDB; metabolite binding; score 274
Chlorpromazine: listed by MetaLinksDB; metabolite binding; score 267
Ciprofloxacin: listed by MetaLinksDB; metabolite binding; score 282
Clenbuterol: listed by MetaLinksDB; metabolite binding; score 276
Cyclohexylamine: listed by MetaLinksDB; metabolite binding; score 307
D-Mannose: listed by MetaLinksDB; metabolite binding; score 322
Desipramine: listed by MetaLinksDB; metabolite binding; score 280
Dopamine: listed by MetaLinksDB; metabolite binding; score 925
GAL (Galanin peptides): listed by NicheNet v1; predicted
Glycine: listed by MetaLinksDB; metabolite binding; score 283
HEBP1 (Heme-binding protein 1): listed by NicheNet v1; predicted
Histamine: listed by MetaLinksDB; metabolite binding; score 935; metabolite activation
INSL5 (Insulin-like peptide INSL5): listed by NicheNet v1; predicted
KNG1 (Kininogen-1): listed by NicheNet v1; predicted
MG(0:0/20:4(5Z,8Z,11Z,14Z)/0:0): listed by MetaLinksDB; metabolite binding; score 910
NMS (Neuromedin-S): listed by NicheNet v1; predicted
NMU (Neuromedin-U): listed by NicheNet v1; predicted
NPB (Neuropeptide B): listed by NicheNet v1; predicted
NPW (Neuropeptide W): listed by NicheNet v1; predicted
NPY (Pro-neuropeptide Y): listed by NicheNet v1; predicted
Norepinephrine: listed by MetaLinksDB; metabolite binding; score 922
Nortriptyline: listed by MetaLinksDB; metabolite binding; score 286
Oxymetazoline: listed by MetaLinksDB; metabolite binding; score 270
PA(16:0/16:0): listed by MetaLinksDB; metabolite binding; score 322
PDYN (Proenkephalin-B): listed by NicheNet v1; predicted
PE(16:0/16:0): listed by MetaLinksDB; metabolite binding; score 322
PENK (Proenkephalin-A): listed by NicheNet v1; predicted
PF4 (Platelet factor 4): listed by NicheNet v1; predicted
PMCH (Pro-MCH): listed by NicheNet v1; predicted
PNOC (Prepronociceptin): listed by NicheNet v1; predicted
POMC (Pro-opiomelanocortin): listed by NicheNet v1; predicted
PPBP (Platelet basic protein): listed by NicheNet v1; predicted
PPY (Pancreatic polypeptide prohormone): listed by NicheNet v1; predicted
PYY (Peptide YY): listed by NicheNet v1; predicted
Palmitic acid: listed by MetaLinksDB; metabolite binding; score 467; metabolite activation
Polyoxyethylene 40 monostearate: listed by MetaLinksDB; metabolite binding; score 287
Prazosin: listed by MetaLinksDB; metabolite binding; score 366
Prostaglandin E1: listed by MetaLinksDB; metabolite binding; score 271
Prostaglandin E2: listed by MetaLinksDB; metabolite binding; score 928
RLN3 (Relaxin-3): listed by NicheNet v1; predicted
Retinal: listed by MetaLinksDB; metabolite binding; score 384
SAA1 (Serum amyloid A-1 protein): listed by NicheNet v1; predicted
SST (Somatostatin): listed by NicheNet v1; predicted
Serotonin: listed by MetaLinksDB; metabolite binding; score 928
Tamsulosin: listed by MetaLinksDB; metabolite binding; score 325
Thioproperazine: listed by MetaLinksDB; metabolite binding; score 275
Thymidine: listed by MetaLinksDB; metabolite binding; score 205
Trazodone: listed by MetaLinksDB; metabolite binding; score 209
Trehalose: listed by MetaLinksDB; metabolite binding; score 322
Valsartan: listed by MetaLinksDB; metabolite binding; score 417; metabolite activation
beta-Ionone: listed by MetaLinksDB; metabolite binding; score 322